cd80/86 (ZFIN:ZDB-GENE-150414-1)
Organism: Danio rerio
Type: Gene Ontology causal activity model

Annotated activities:
- cd86 acts causally upstream of or within T cell activation involved in immune response [direct assay: PMID 25445909]
- cd86 acts causally upstream of or within dendritic cell antigen processing and presentation [direct assay: PMID 25445909]
Other statements:
- cd86 (located in cell surface) [direct assay: PMID 25445909]
- cd86 (part of IgM immunoglobulin complex) [direct assay: PMID 24532580]